Reaction: 2-methylfumaryl-CoA + H2O = (2R,3S)-beta-methylmalyl-CoA
Mass and charge balanced.
Compounds:
- 2-methylfumaryl-CoA (MNXM1102866; chebi:75635), C26H35N7O19P3S, charge -5, SMILES C/C(=C\C(=O)[O-])C(=O)SCCNC(=O)CCNC(=O)[C@H](O)C(C)(C)COP(=O)([O-])OP(=O)([O-])OC[C@H]1O[C@@H](N2C=NC3=C2N=CN=C3N)[C@H](O)[C@@H]1OP(=O)([O-])[O-]
- H2O (WATER; mnx:WATER), H2O, charge 0, SMILES [H]O[H]
- (2R,3S)-beta-methylmalyl-CoA (MNXM738688; chebi:75634), C26H37N7O20P3S, charge -5, SMILES C[C@H](C(=O)SCCNC(=O)CCNC(=O)[C@H](O)C(C)(C)COP(=O)([O-])OP(=O)([O-])OC[C@H]1O[C@@H](N2C=NC3=C2N=CN=C3N)[C@H](O)[C@@H]1OP(=O)([O-])[O-])[C@@H](O)C(=O)[O-]

The same reaction in each source database:
- Rhea: (2R,3S)-beta-methylmalyl-CoA = 2-methylfumaryl-CoA + H2O

Names: 2-methylfumaryl-CoA hydratase
EC numbers: 4.2.1.148 (2-methylfumaryl-CoA hydratase)
Source identifiers: Rhea 38263
MetaNetX MNXR167441
